A compound

## Properties
- Formula: C7H14NO9P
- Exact mass: 287.0406
- Mol weight: 287.16

## Reactions
- Iminoerythrose 4-phosphate + Phosphoenolpyruvate + H2O <=> this compound + Orthophosphate (R06591)
- this compound <=> AminoDHQ + Orthophosphate (R06592)

## Pathways
- Biosynthesis of ansamycins (map01051)
- Biosynthesis of secondary metabolites (map01110)

This compound is AminoDAHP.
KEGG compound C12106

## Cross-references
- PubChem: 14253
- ChEBI: 29512
- NIKKAJI: J1.805.532E
